# Calmodulin binding transcription activators
Organism: Homo sapiens
Source: HGNC, mainclass

Members (2):
1. CAMTA1, CAMTA2